MNXR146953: Nitrile aminohydrolase

Reaction: R-CN (MNXM728774) + 2 H2O (WATER) = NH4(+) (MNXM729302) + Carboxylic acid (MNXM739620)
Not balanced or not checked.
EC numbers: 3.5.5.1 (nitrilase); 3.5.5.2 (ricinine nitrilase); 3.5.5.5 (arylacetonitrilase); 3.5.5.7 (aliphatic nitrilase)

The same reaction in each source database:
- ModelSEED rxn00388 (Nitrile aminohydrolase; R00540): 2 H2O + R-CN = NH3 + Carboxylic acid
